Pathway: L-isoleucine biosynthesis
Organism: Methylobacillus flagellatus (strain ATCC 51484 / DSM 6875 / VKM B-1610 / KT)

Class: Amino-acid biosynthesis

Sub-pathway: L-isoleucine from 2-oxobutanoate
Step 2 of 4: Ketol-acid reductoisomerase (NADP(+)), gene ilvC (Mfla_2121), UniProt Q1GZE9, EC 1.1.1.86
  (2R)-2,3-dihydroxy-3-methylbutanoate + NADP(+) = (2S)-2-acetolactate + NADPH + H(+) [RHEA:22068]
  (2R,3R)-2,3-dihydroxy-3-methylpentanoate + NADP(+) = (S)-2-ethyl-2-hydroxy-3-oxobutanoate + NADPH + H(+) [RHEA:13493]
  Cofactors: Mg(2+)
  Function: Involved in the biosynthesis of branched-chain amino acids (BCAA). Catalyzes an alkyl-migration followed by a ketol-acid reduction of (S)-2-acetolactate (S2AL) to yield (R)-2,3-dihydroxy-isovalerate. In the isomerase reaction, S2AL is rearranged via a Mg-dependent methyl migration to produce 3-hydroxy-3-methyl-2-ketobutyrate (HMKB). In the reductase reaction, this 2-ketoacid undergoes a metal-dependent reduction by NADPH to yield (R)-2,3-dihydroxy-isovalerate.
  Evidence for the pathway: by sequence model
Step 3 of 4: Dihydroxy-acid dehydratase, gene ilvD (Mfla_0340), UniProt Q1H4H6, EC 4.2.1.9
  (2R)-2,3-dihydroxy-3-methylbutanoate => 3-methyl-2-oxobutanoate + H2O [RHEA:24809]
  (2R,3R)-2,3-dihydroxy-3-methylpentanoate => (S)-3-methyl-2-oxopentanoate + H2O [RHEA:27694]
  Cofactors: [2Fe-2S] cluster, Mg(2+)
  Function: Functions in the biosynthesis of branched-chain amino acids. Catalyzes the dehydration of (2R,3R)-2,3-dihydroxy-3-methylpentanoate (2,3-dihydroxy-3-methylvalerate) into 2-oxo-3-methylpentanoate (2-oxo-3-methylvalerate) and of (2R)-2,3-dihydroxy-3-methylbutanoate (2,3-dihydroxyisovalerate) into 2-oxo-3-methylbutanoate (2-oxoisovalerate), the penultimate precursor to L-isoleucine and L-valine, respectively.
  Evidence for the pathway: by sequence model
